A scenario is the conversion of a defined substrate into a defined product. Each reaction list is pooled over the scenarios named above it and their alternative paths, so a single conversion may use only some of its reactions.

Scenarios: Gluconate to Glyceraldehyde3P and Pyruvate (2 paths); Gluconate to Phosphogluconate; Glucose to Phosphogluconate (6 paths); Phosphogluconate to Glyceraldehyde3P and Pyruvate
  H2O + Glucose-1-phosphate => Phosphate + D-Glucose (EC 3.1.3.10)
  D-Glucose + Q <=> Gluconolactone + QH2 (EC 1.1.5.2)
  H2O + Gluconolactone => H+ + GLCN (EC 3.1.1.17)
  GLCN => H2O + 2-keto-3-deoxygluconate (EC 4.2.1.140, 4.2.1.39)
  ATP + 2-keto-3-deoxygluconate <=> ADP + H+ + 2-Keto-3-deoxy-6-phosphogluconate (EC 2.7.1.178, 2.7.1.45)
  2-Keto-3-deoxy-6-phosphogluconate <=> Pyruvate + Glyceraldehyde3-phosphate (EC 4.1.2.-, 4.1.2.14)
  H2O + NADP + Glyceraldehyde3-phosphate => NADPH + 2 H+ + 3-Phosphoglycerate (EC 1.2.1.9)
  ATP + 3-Phosphoglycerate <=> ADP + 1,3-Bisphospho-D-glycerate (EC 2.7.2.3)
  NAD + Phosphate + Glyceraldehyde3-phosphate <=> NADH + H+ + 1,3-Bisphospho-D-glycerate (EC 1.2.1.12, 1.2.1.59)
  NADP + Phosphate + Glyceraldehyde3-phosphate <=> NADPH + H+ + 1,3-Bisphospho-D-glycerate (EC 1.2.1.13, 1.2.1.59)
  2-Phospho-D-glycerate <=> H2O + Phosphoenolpyruvate (EC 4.2.1.11)
  2-Phospho-D-glycerate <=> 3-Phosphoglycerate (EC 5.4.2.1, 5.4.2.11, 5.4.2.12)
  NAD + beta-D-Glucose <=> NADH + H+ + Gluconolactone (EC 1.1.1.118, 1.1.1.47)
  NADP + beta-D-Glucose <=> NADPH + H+ + Gluconolactone (EC 1.1.1.119, 1.1.1.47)
  ATP + beta-D-Glucose <=> ADP + H+ + beta-D-Glucose 6-phosphate (EC 2.7.1.1, 2.7.1.2)
  NADP + beta-D-Glucose 6-phosphate <=> NADPH + H+ + 6-phospho-D-glucono-1-5-lactone (EC 1.1.1.49)
  H2O + 6-phospho-D-glucono-1-5-lactone => H+ + 6-Phospho-D-gluconate (EC 3.1.1.31)
  6-Phospho-D-gluconate => H2O + 2-Keto-3-deoxy-6-phosphogluconate (EC 4.2.1.12)
  H2O + NAD + D-Glyceraldehyde => NADH + 2 H+ + Glycerate (EC 1.2.1.3)
  ATP + alpha-D-Glucose <=> ADP + H+ + alpha-D-Glucose 6-phosphate (EC 2.7.1.1, 2.7.1.2)
  ATP + GLCN <=> ADP + H+ + 6-Phospho-D-gluconate (EC 2.7.1.12)
  H2O + Glyceraldehyde3-phosphate + Oxidizedferredoxin <=> 3 H+ + 3-Phosphoglycerate + Reducedferredoxin (EC 1.2.7.5, 1.2.7.6)

These steps belong to the SEED subsystem Entner-Doudoroff Pathway.